Olig1: innate immunity interactions
Curated in InnateDB. Organism: Mus musculus.

Tal1 interacts with Olig1 (physical association; Olig1 dna). chromatin immunoprecipitation assay, hematopoietic progenitor cell, hematopoietic cell line, PMID 19346495